Atp12a (MGI:MGI:1926943)
GO-CAM causal activity model. Organism: Mus musculus.

Annotated activities:
- Atp12a acts causally upstream of or within potassium ion homeostasis [mutant phenotype: PMID 9449685]
- Atp12a acts causally upstream of or within regulation of pH [mutant phenotype: PMID 16525125]
- Atp12a has protein binding; input Cd63 [physical interaction: PMID 15647390]
Other statements:
- Atp12a (located in basolateral plasma membrane) [mutant phenotype: PMID 16525125]